Other_transporters;Syntaxin
Organism: Homo sapiens
Source: Almen2009, classes

Members (12):
1. STX10, STX16, STX17, STX1A, STX1B, STX2, STX3, STX4, STX5, STX6, STX7, STX8